Type: protein
Organism: Homo sapiens

Curated causal relations that act on it:
CSNK2A1 (Casein kinase II subunit alpha) destabilizes [this protein] by phosphorylation at Ser347 (RPEVVLDsDAEDLED), Ser356 (AEDLEDLsEESADES).
  Evidence (PMID 21262846; Homo sapiens, HEK-293 cell): CK2 physiologically phosphorylates [this protein] at amino acid residues S347 and S356 contained within a PEST sequence, a consensus site for ubiquitination. HCT116 cells depleted of [this protein] are resistant to cell death elicited by CK2 inhibitors. CK2 phosphorylation at the degradation motif of [this protein] enhances its ubiquitination and subsequent degradation.

Regulated entity: IP6K2
Identifier: Q9UHH9
Protein name: Inositol hexakisphosphate kinase 2